Participants:
- 2-pentyl-4-[(1H-indol-3-yl)methyl]-4,5-dihydro-1,3-oxazol-5-one [2-pentyl‐4-[(1H-indol-3-yl)methyl]-4,5-dihydro‐1,3-oxazol‐5-one]: CHEBI:747703; formula C17H20N2O2, charge 0
- O2 [dioxygen]: CHEBI:15379; formula O2, charge 0; SMILES O=O
- (E)-pentyltryptazolone: CHEBI:747689; formula C17H18N2O2, charge 0
- H2O2 [hydrogen peroxide]: CHEBI:16240; formula H2O2, charge 0; SMILES OO
Status: approved, chemically balanced.

Literature: PMID:41429352

These participants make up RHEA:88511: 2-pentyl-4-[(1H-indol-3-yl)methyl]-4,5-dihydro-1,3-oxazol-5-one + O2 = (E)-pentyltryptazolone + H2O2
Specific form of: 2-alkyl-4-[(1H-indol-3-yl)methyl]-4,5-dihydro-1,3-oxazol-5-one + O2 = an (E)-alkyltryptazolone + H2O2 (RHEA:88259)
